# MECA complex
Organism: Saccharomyces cerevisiae S288C
Complex Portal accession: CPX-8559

Tethers the mitochondria, endoplasmic reticulum and plasma membrane together to ensure proper distribution and positioning of the mitochondria within the cell.

Gene Ontology: mitochondria-associated endoplasmic reticulum membrane (GO:0044233); mitochondrion-plasma membrane adaptor activity (GO:0140443); mitochondrion-endoplasmic reticulum membrane tethering (GO:1990456)

Components:
NUM1 (Nuclear migration protein NUM1, UniProt Q00402)
MDM36 (Mitochondrial distribution and morphology protein 36, UniProt Q06820)

Evidence: biological system reconstruction evidence based on inference from background scientific knowledge used in manual assertion (ECO:0005547)
References: PMID 23341591